Relations of Homo sapiens DGKB in Comparative Toxicogenomics Database, through Pathway Commons

DGKB is affected by 4,4'-sulfonyldiphenol [PMID 31601247]; 8-Br-cAMP [PMID 22079614]; Aflatoxin B2 alpha [PMID 30157460]; S-(1,2-dichlorovinyl)-L-cysteine [PMID 35811015]; Vanadium [PMID 19000753]; aflatoxin B1 [PMID 30157460]; benzo[a]pyrene [PMID 27901495]; bisphenol A [PMID 31601247]; lipopolysaccharide [PMID 35811015]; niclosamide [PMID 36318118]; paracetamol [PMID 26690555]; perfluorohexanesulfonic acid [PMID 25812627]; perfluorononanoic acid [PMID 25812627]; progesterone [PMID 21795739]; sodium arsenite [PMID 28589171]; trichostatin A [PMID 24935251]; valproic acid [PMID 23179753].